CPSF1P1 (Homo sapiens): relations recorded in Comparative Toxicogenomics Database

CPSF1P1 is affected by ethylparaben [PMID 37690743]; niclosamide [PMID 36318118].